# Stereoselective keto-reductase af490 (gene AF490, UniProt Q4WAZ4, HMDBP12154); also called Fumagillin biosynthesis cluster keto-reductase, Fma-KR

Organism: Aspergillus fumigatus Af293
EC: 1.1.1.437
Specific function: Stereoselective keto-reductase; part of the gene cluster that mediates the biosynthesis of fumagillin, a meroterpenoid that has numerous biological activities including irreversible inhibition of human type 2 methionine aminopeptidase (METAP2) (PubMed:23488861, PubMed:24568283). The pathway begins with the conversion of farnesyl pyrophosphate (FPP) to beta-trans-bergamotene by the membrane-bound beta-trans-bergamotene synthase af520 (PubMed:23488861). The initial oxidation of beta-trans-bergamotene by the multifunctional cytochrome P450 monooxygenase af510 involves C-H hydroxylation at the bridgehead C5 position to yield 5R-hydroxyl-beta-trans-bergamotene (PubMed:24568283). Subsequently, a four electron oxidation initiated at C-9 coupled to cleavage of the cyclobutane C5-C8 bond of the bicyclo[3.1.1] core yields the epoxyketone intermediate 5-keto-cordycol (PubMed:24568283). An additional epoxidation reaction also catalyzed by af510 then furnishes the characteristic bisepoxide ketone 5-keto-demethoxyfumagillol (PubMed:24568283). 5-keto-demethoxyfumagillol is then subjected to successive C-6 hydroxylation and O-methylation by the dioxygenase af480 and O-methyltransferase af390-400, respectively, to yield 5-keto-fumagillol, which is then stereoselectively reduced by the keto-reductase af490 to 5R-hydroxy-seco-sesquiterpene (PubMed:24568283). The next step is the polyketide transferase af380-catalyzed transfer of a dodecapentaenoyl group synthesized by the polyketide synthase af370 onto 5R-hydroxy-seco-sesquiterpene which leads to the production of prefumagillin (PubMed:24568283). Finally, oxidative cleavage by the monooxygenase af470 converts prefumagillin to fumagillin (PubMed:24568283).
Domains: KR (PF08659), PS-DH (PF14765)

## Pathways
terpenoid biosynthesis

## Associated metabolites
fumagillin; Cyclobutane

## Gene Ontology
Biological process: terpenoid biosynthetic process
Molecular function: oxidoreductase activity

## References
PMID 12075057, PMID 24568283, PMID 16372009, PMID 14913169, PMID 9177176, PMID 18209961, PMID 23488861, PMID 24116213, PMID 24082142